Curated chemical-gene interactions, Comparative Toxicogenomics Database
Organism: Chironomus riparius

Interactions in context:
- the compound promotes the reaction [Chlorpyrifos results in decreased activity of ACHE protein] (PMID 24211793)

Compound: terbutylazine (MeSH C037565)
